DKFZP434N1610: pathway-derived functional interactions
Reactome functional interaction network. Organism: Homo sapiens.

DKFZP434N1610 is acted on by [activation] MBTPS1, MBTPS2.